Cadmium Chloride (part 19 of 32)
Homo sapiens, Comparative Toxicogenomics Database, MeSH D019256

- [Cadmium Chloride results in increased abundance of Cadmium] which results in increased palmitoylation of PABPC1 protein (PMID 38195004)
- [Cadmium Chloride results in increased abundance of Cadmium] which results in decreased expression of PABPC1L mRNA (PMID 35301059)
- 2-bromopalmitate inhibits the reaction [[Cadmium Chloride results in increased abundance of Cadmium] which results in increased palmitoylation of PACC1 protein] (PMID 38195004)
- [Cadmium Chloride results in increased abundance of Cadmium] which results in increased palmitoylation of PACC1 protein (PMID 38195004)
- [Cadmium Chloride results in increased abundance of Cadmium] which results in decreased expression of PACRG-AS3 mRNA (PMID 35301059)
- [Cadmium Chloride results in increased abundance of Cadmium] which results in decreased expression of PACS1 mRNA (PMID 35301059)
- [Cadmium Chloride results in increased abundance of Cadmium] which results in decreased expression of PADI3 mRNA (PMID 35301059)
- [Cadmium Chloride results in increased abundance of Cadmium] which results in increased expression of PAFAH1B1 mRNA (PMID 35301059)
- Cadmium Chloride results in increased expression of and results in increased methylation of PAFAH1B2 mRNA (PMID 33830842)
- [Cadmium Chloride results in increased abundance of Cadmium] which results in decreased expression of PAK4 mRNA (PMID 35301059)
- [Cadmium Chloride results in increased abundance of Cadmium] which results in increased expression of PAM mRNA (PMID 35301059)
- [Cadmium Chloride results in increased abundance of Cadmium] which results in increased expression of PANX1 mRNA (PMID 35301059)
- [Cadmium Chloride results in increased abundance of Cadmium] which results in decreased expression of PAQR9 mRNA (PMID 35301059)
- [Cadmium Chloride results in increased abundance of Cadmium] which results in increased expression of PARK7 mRNA (PMID 35301059)
- [Cadmium Chloride results in increased abundance of Cadmium] which results in decreased expression of PARM1 mRNA (PMID 35301059)
- 1,2-bis(2-aminophenoxy)ethane N,N,N',N'-tetraacetic acid acetoxymethyl ester inhibits the reaction [Cadmium Chloride results in increased cleavage of PARP1 protein] (PMID 21544200)
- 2-(5-benzo(1,3)dioxol-5-yl-2-tert-butyl-3H-imidazol-4-yl)-6-methylpyridine hydrochloride inhibits the reaction [[Cadmium Chloride results in increased abundance of Cadmium] which results in increased cleavage of PARP1 protein] (PMID 30804470)
- 2-bromopalmitate inhibits the reaction [[Cadmium Chloride results in increased abundance of Cadmium] which results in increased palmitoylation of PARP1 protein] (PMID 38195004)
- 4-(5-benzo(1,3)dioxol-5-yl-4-pyridin-2-yl-1H-imidazol-2-yl)benzamide inhibits the reaction [[Cadmium Chloride results in increased abundance of Cadmium] which results in increased cleavage of PARP1 protein] (PMID 30804470)
- Acetylcysteine inhibits the reaction [Cadmium Chloride results in increased cleavage of and results in increased activity of PARP1 protein] (PMID 18703135)
- BIX 02189 promotes the reaction [Cadmium Chloride results in increased cleavage of PARP1 protein] (PMID 22521884)
- [Cadmium Chloride results in increased abundance of Cadmium] which results in increased cleavage of PARP1 protein (PMID 30804470)
- [Cadmium Chloride results in increased abundance of Cadmium] which results in increased palmitoylation of PARP1 protein (PMID 38195004)
- Cadmium Chloride results in increased cleavage of and results in increased activity of PARP1 protein (PMID 18703135)
- Cadmium Chloride results in increased expression of and results in increased cleavage of PARP1 protein (PMID 21796402)
- Egtazic Acid inhibits the reaction [Cadmium Chloride results in increased cleavage of PARP1 protein] (PMID 21544200)
- salubrinal inhibits the reaction [Cadmium Chloride results in increased cleavage of PARP1 protein] (PMID 21809093)
- Trifluoperazine inhibits the reaction [Cadmium Chloride results in increased cleavage of PARP1 protein] (PMID 21544200)
- [Cadmium Chloride results in increased abundance of Cadmium] which results in decreased expression of PATE4 mRNA (PMID 35301059)
- [Cadmium Chloride results in increased abundance of Cadmium] which results in decreased expression of PATL1 mRNA (PMID 35301059)
- [Cadmium Chloride results in increased abundance of Cadmium] which results in decreased expression of PAX5 mRNA (PMID 35301059)
- [Cadmium Chloride results in increased abundance of Cadmium] which results in increased expression of PAX6 protein (PMID 34373904)
- [Cadmium Chloride results in increased abundance of Cadmium] which results in decreased expression of PAX9 mRNA (PMID 35301059)
- 2-bromopalmitate inhibits the reaction [[Cadmium Chloride results in increased abundance of Cadmium] which results in increased palmitoylation of PBK protein] (PMID 38195004)
- [Cadmium Chloride results in increased abundance of Cadmium] which results in increased palmitoylation of PBK protein (PMID 38195004)
- [Cadmium Chloride results in increased abundance of Cadmium] which results in decreased expression of PCBP3 mRNA (PMID 35301059)
- [Cadmium Chloride results in increased abundance of Cadmium] which results in increased expression of PCCB mRNA (PMID 35301059)
- [Cadmium Chloride results in increased abundance of Cadmium] which results in increased expression of PCDHB2 mRNA (PMID 35301059)
- [Cadmium Chloride results in increased abundance of Cadmium] which results in decreased expression of PCDHB8 mRNA (PMID 35301059)
- [Cadmium Chloride results in increased abundance of Cadmium] which results in decreased expression of PCDHGC3 mRNA (PMID 35301059)
- [Cadmium Chloride results in increased abundance of Cadmium] which results in decreased expression of PCED1A mRNA (PMID 35301059)
- [Cadmium Chloride results in increased abundance of Cadmium] which results in decreased expression of PCGF2 mRNA (PMID 35301059)
- [Cadmium Chloride results in increased abundance of Cadmium] inhibits the reaction [Palmitic Acid results in increased expression of PCK1 mRNA] (PMID 39296152)
- [Cadmium Chloride results in increased abundance of Cadmium] which results in decreased expression of PCK1 mRNA (PMID 35301059)
- [Cadmium Chloride results in increased abundance of Cadmium] which results in increased expression of PCK1 mRNA (PMID 35301059)
- [Cadmium Chloride results in increased abundance of Cadmium] which results in increased expression of PCMT1 mRNA (PMID 35301059)
- 2-(2-amino-3-methoxyphenyl)-4H-1-benzopyran-4-one inhibits the reaction [[Cadmium Chloride results in increased abundance of Cadmium] which results in increased expression of PCNA protein] (PMID 33818655)
- 2-bromopalmitate inhibits the reaction [[Cadmium Chloride results in increased abundance of Cadmium] which results in increased palmitoylation of PCNA protein] (PMID 38195004)
- [Cadmium Chloride results in increased abundance of Cadmium] which affects the expression of PCNA mRNA (PMID 31390735)
- [Cadmium Chloride results in increased abundance of Cadmium] which results in increased expression of PCNA mRNA (PMID 35301059)
- [Cadmium Chloride results in increased abundance of Cadmium] which results in increased expression of PCNA protein (PMID 33818655)
- [Cadmium Chloride results in increased abundance of Cadmium] which results in increased palmitoylation of PCNA protein (PMID 38195004)
- [Cadmium Chloride results in increased abundance of Cadmium] which results in decreased expression of PCOLCE-AS1 mRNA (PMID 35301059)
- [Cadmium Chloride results in increased abundance of Cadmium] which results in increased expression of PCTP mRNA (PMID 35301059)
- [Cadmium Chloride results in increased abundance of Cadmium] which results in increased expression of PCYOX1L mRNA (PMID 35301059)
- [Cadmium Chloride results in increased abundance of Cadmium] which results in increased expression of PCYT2 mRNA (PMID 35301059)
- [Cadmium Chloride results in increased abundance of Cadmium] which results in increased expression of PDCD11 mRNA (PMID 35301059)
- 2-bromopalmitate inhibits the reaction [[Cadmium Chloride results in increased abundance of Cadmium] which results in increased palmitoylation of PDCD6IP protein] (PMID 38195004)
- [Cadmium Chloride results in increased abundance of Cadmium] which results in increased palmitoylation of PDCD6IP protein (PMID 38195004)
- [Cadmium Chloride results in increased abundance of Cadmium] which results in increased expression of PDE10A mRNA (PMID 35301059)
- [Cadmium Chloride results in increased abundance of Cadmium] which results in decreased expression of PDE1C mRNA (PMID 36602393)
- [Cadmium Chloride results in increased abundance of Cadmium] which results in increased expression of PDE3B mRNA (PMID 35301059)
- [Cadmium Chloride results in increased abundance of Cadmium] which results in decreased expression of PDE4A mRNA (PMID 35301059)
- [Cadmium Chloride results in increased abundance of Cadmium] which results in decreased expression of PDE6A mRNA (PMID 35301059)
- 2-bromopalmitate inhibits the reaction [[Cadmium Chloride results in increased abundance of Cadmium] which results in increased palmitoylation of PDE6C protein] (PMID 38195004)
- [Cadmium Chloride results in increased abundance of Cadmium] which results in decreased expression of PDE6C mRNA (PMID 35301059)
- [Cadmium Chloride results in increased abundance of Cadmium] which results in increased palmitoylation of PDE6C protein (PMID 38195004)
- [Cadmium Chloride results in increased abundance of Cadmium] which results in decreased expression of PDGFA mRNA (PMID 35301059)
- Fulvestrant inhibits the reaction [Cadmium Chloride results in increased expression of PDGFA mRNA] (PMID 17125913)
- Acetylcysteine inhibits the reaction [Cadmium Chloride results in decreased expression of PDGFB protein] (PMID 26138014)
- [Cadmium Chloride results in increased abundance of Cadmium] which results in decreased expression of PDGFB mRNA (PMID 32917723)
- MitoTEMPO inhibits the reaction [[Cadmium Chloride results in increased abundance of Cadmium] which results in decreased expression of PDGFB mRNA] (PMID 32917723)
- PPARG protein inhibits the reaction [[Cadmium Chloride results in increased abundance of Cadmium] which results in decreased expression of PDGFB mRNA] (PMID 32917723)
- [Cadmium Chloride results in increased abundance of Cadmium] which results in increased expression of PDGFC mRNA (PMID 35301059)
- [Cadmium Chloride results in increased abundance of Cadmium] which results in decreased expression of PDGFRA mRNA (PMID 29741670)
- Fulvestrant inhibits the reaction [Cadmium Chloride results in increased phosphorylation of PDGFRA protein] (PMID 17125913)
- [Cadmium Chloride results in increased abundance of Cadmium] which results in decreased expression of PDGFRB mRNA (PMID 29741670)
- [Cadmium Chloride results in increased abundance of Cadmium] which results in decreased expression of PDGFRL mRNA (PMID 31738976)
- [Cadmium Chloride results in increased abundance of Cadmium] which results in increased expression of PDHB mRNA (PMID 35301059)
- [Cadmium Chloride results in increased abundance of Cadmium] which results in decreased expression of PDIA3 protein (PMID 33040242)
- Cadmium Chloride results in decreased expression of and results in increased methylation of PDIA4 mRNA (PMID 33830842)
- 2-bromopalmitate inhibits the reaction [[Cadmium Chloride results in increased abundance of Cadmium] which results in increased palmitoylation of PDIA6 protein] (PMID 38195004)
- [Cadmium Chloride results in increased abundance of Cadmium] which results in increased palmitoylation of PDIA6 protein (PMID 38195004)
- [Cadmium Chloride results in increased abundance of Cadmium] which results in increased expression of PDK1 mRNA (PMID 35301059)
- [Cadmium Chloride results in increased abundance of Cadmium] which results in decreased expression of PDK2 mRNA (PMID 35301059)
- 2-bromopalmitate inhibits the reaction [[Cadmium Chloride results in increased abundance of Cadmium] which results in increased palmitoylation of PDLIM5 protein] (PMID 38195004)
- [Cadmium Chloride results in increased abundance of Cadmium] which results in increased palmitoylation of PDLIM5 protein (PMID 38195004)
- [Cadmium Chloride results in increased abundance of Cadmium] which results in decreased expression of PDPR mRNA (PMID 35301059)
- [Cadmium Chloride results in increased abundance of Cadmium] which results in increased expression of PDRG1 mRNA (PMID 35301059)
- [Cadmium Chloride results in increased abundance of Cadmium] which results in increased expression of PDS5B mRNA (PMID 35301059)
- [Cadmium Chloride results in increased abundance of Cadmium] which results in decreased expression of PEAK3 mRNA (PMID 35301059)
- [Cadmium Chloride results in increased abundance of Cadmium] which results in increased expression of PEBP1 protein (PMID 33040242)
- [Cadmium Chloride results in increased abundance of Cadmium] which results in decreased expression of PEG10 mRNA (PMID 35301059)
- [Cadmium Chloride results in increased abundance of Cadmium] which results in decreased expression of PEG3 mRNA (PMID 36602393)
- [Cadmium Chloride results in increased abundance of Cadmium] which results in increased expression of PEX10 mRNA (PMID 35301059)
- [Cadmium Chloride results in increased abundance of Cadmium] which results in increased expression of PFKFB3 protein (PMID 32917723)
- MitoTEMPO inhibits the reaction [[Cadmium Chloride results in increased abundance of Cadmium] which results in increased expression of PFKFB3 protein] (PMID 32917723)
- [Cadmium Chloride results in increased abundance of Cadmium] which results in increased expression of PFKL mRNA (PMID 35301059)
- [Cadmium Chloride results in increased abundance of Cadmium] which results in increased expression of PFN1 protein (PMID 33040242)
- [Cadmium Chloride results in increased abundance of Cadmium] which results in increased expression of PGAM1 mRNA (PMID 35301059)
- [Cadmium Chloride results in increased abundance of Cadmium] which results in decreased expression of PGBD5 mRNA (PMID 29741670)
- [Cadmium Chloride results in increased abundance of Cadmium] which results in decreased expression of PGC mRNA (PMID 36602393)
- 2-bromopalmitate inhibits the reaction [[Cadmium Chloride results in increased abundance of Cadmium] which results in increased palmitoylation of PGD protein] (PMID 38195004)
- [Cadmium Chloride results in increased abundance of Cadmium] which results in increased expression of PGD mRNA (PMID 35301059)
- [Cadmium Chloride results in increased abundance of Cadmium] which results in increased palmitoylation of PGD protein (PMID 38195004)
- [Cadmium Chloride results in increased abundance of Cadmium] which results in increased expression of PGGT1B mRNA (PMID 35301059)
- 2-bromopalmitate inhibits the reaction [[Cadmium Chloride results in increased abundance of Cadmium] which results in increased palmitoylation of PGLS protein] (PMID 38195004)
- [Cadmium Chloride results in increased abundance of Cadmium] which results in increased palmitoylation of PGLS protein (PMID 38195004)
- Melatonin inhibits the reaction [Cadmium Chloride results in increased expression of PGR] (PMID 22041583)
- [Cadmium Chloride results in increased abundance of Cadmium] which results in decreased expression of PGRMC1 mRNA (PMID 35301059)
- [Cadmium Chloride results in increased abundance of Cadmium] which results in decreased expression of PHACTR3 mRNA (PMID 35301059)
- [Cadmium Chloride results in increased abundance of Cadmium] which results in decreased expression of PHACTR4 mRNA (PMID 35301059)
- [Cadmium Chloride results in increased abundance of Cadmium] which results in decreased expression of PHC1 mRNA (PMID 35301059)
- [Cadmium Chloride results in increased abundance of Cadmium] which results in decreased expression of PHC3 mRNA (PMID 35301059)
- [Cadmium Chloride results in increased abundance of Cadmium] which results in increased expression of PHETA2 mRNA (PMID 35301059)
- [Cadmium Chloride results in increased abundance of Cadmium] which results in decreased expression of PHF12 mRNA (PMID 35301059)
- [Cadmium Chloride results in increased abundance of Cadmium] which results in decreased expression of PHF21A mRNA (PMID 35301059)
- 2-bromopalmitate inhibits the reaction [[Cadmium Chloride results in increased abundance of Cadmium] which results in increased palmitoylation of PHGDH protein] (PMID 38195004)
- 4-phenylbutyric acid inhibits the reaction [[Cadmium Chloride results in increased abundance of Cadmium] which results in increased expression of PHGDH protein] (PMID 39427783)
- [Cadmium Chloride results in increased abundance of Cadmium] which results in increased expression of PHGDH mRNA (PMID 35301059)
- [Cadmium Chloride results in increased abundance of Cadmium] which results in increased expression of PHGDH protein (PMID 39427783)
- [Cadmium Chloride results in increased abundance of Cadmium] which results in increased palmitoylation of PHGDH protein (PMID 38195004)
- PHGDH protein affects the reaction [[Cadmium Chloride results in increased abundance of Cadmium] which results in decreased expression of SQSTM1 protein] (PMID 39427783)
- [Cadmium Chloride results in increased abundance of Cadmium] which results in decreased expression of PHGR1 mRNA (PMID 35301059)
- [Cadmium Chloride results in increased abundance of Cadmium] which results in increased expression of PHKA2 mRNA (PMID 35301059)
- [Cadmium Chloride results in increased abundance of Cadmium] which results in increased expression of PHKB mRNA (PMID 35301059)
- Cadmium Chloride results in increased expression of and results in decreased methylation of PHLDB1 mRNA (PMID 33830842)
- [Cadmium Chloride results in increased abundance of Cadmium] which results in decreased expression of PHLPP1 mRNA (PMID 35301059)
- [Cadmium Chloride results in increased abundance of Cadmium] which results in decreased expression of PHYHD1 mRNA (PMID 35301059)
- [Cadmium Chloride results in increased abundance of Cadmium] which results in increased expression of PI3 mRNA (PMID 29741670)
- 2-bromopalmitate inhibits the reaction [[Cadmium Chloride results in increased abundance of Cadmium] which results in increased palmitoylation of PI4K2A protein] (PMID 38195004)
- [Cadmium Chloride results in increased abundance of Cadmium] which results in increased palmitoylation of PI4K2A protein (PMID 38195004)
- 2-bromopalmitate inhibits the reaction [[Cadmium Chloride results in increased abundance of Cadmium] which results in increased palmitoylation of PI4K2B protein] (PMID 38195004)
- [Cadmium Chloride results in increased abundance of Cadmium] which results in increased palmitoylation of PI4K2B protein (PMID 38195004)
- [Cadmium Chloride results in increased abundance of Cadmium] which results in decreased expression of PIAS1 mRNA (PMID 35301059)
- 2-bromopalmitate inhibits the reaction [[Cadmium Chloride results in increased abundance of Cadmium] which results in increased palmitoylation of PIEZO1 protein] (PMID 38195004)
- [Cadmium Chloride results in increased abundance of Cadmium] which results in increased palmitoylation of PIEZO1 protein (PMID 38195004)
- [Cadmium Chloride results in increased abundance of Cadmium] which results in increased expression of PIGR mRNA (PMID 29741670)
- [Cadmium Chloride results in increased abundance of Cadmium] which results in increased expression of PIGX mRNA (PMID 35301059)
- [Cadmium Chloride results in increased abundance of Cadmium] which results in increased expression of PIGY mRNA (PMID 35301059)
- [Cadmium Chloride results in increased abundance of Cadmium] inhibits the reaction [Palmitic Acid results in decreased expression of PIK3CA protein] (PMID 39296152)
- [Cadmium Chloride results in increased abundance of Cadmium] which results in increased expression of PIM3 mRNA (PMID 35301059)
- [sodium arsenite co-treated with Cadmium Chloride co-treated with chromic oxide co-treated with chromous chloride co-treated with lead acetate] results in decreased expression of PIP5K1B mRNA (PMID 12634122)
- [Cadmium Chloride results in increased abundance of Cadmium] which results in increased expression of PISD mRNA (PMID 35301059)
- [Cadmium Chloride results in increased abundance of Cadmium] which results in increased expression of PITX1-AS1 mRNA (PMID 35301059)
- [Cadmium Chloride results in increased abundance of Cadmium] which results in decreased expression of PITX2 mRNA (PMID 35301059)
- [Cadmium Chloride results in increased abundance of Cadmium] which results in increased expression of PIWIL1 mRNA (PMID 35301059)
- [Cadmium Chloride results in increased abundance of Cadmium] which results in increased expression of PJA2 mRNA (PMID 35301059)
- [Cadmium Chloride results in increased abundance of Cadmium] which results in decreased expression of PKD1 mRNA (PMID 35301059)
- [Cadmium Chloride results in increased abundance of Cadmium] which results in decreased expression of PKD1L2 mRNA (PMID 35301059)
- [Cadmium Chloride results in increased abundance of Cadmium] which results in increased expression of PKDCC mRNA (PMID 35301059)
- [Cadmium Chloride results in increased abundance of Cadmium] which results in decreased expression of PKHD1 mRNA (PMID 35301059)
- 3-methyladenine inhibits the reaction [[Cadmium Chloride results in increased abundance of Cadmium] which results in increased expression of PKM protein] (PMID 34481905, 36336208)
- AZD3965 inhibits the reaction [[Cadmium Chloride results in increased abundance of Cadmium] which results in increased expression of PKM protein] (PMID 36336208)
- [Cadmium Chloride results in increased abundance of Cadmium] promotes the reaction [Glycine results in increased expression of PKM protein] (PMID 39427783)
- [[Cadmium Chloride results in increased abundance of Cadmium] which co-treated with Palmitic Acid] results in increased expression of PKM protein (PMID 39296152)
- [Cadmium Chloride results in increased abundance of Cadmium] which results in increased expression of PKM protein (PMID 34481905, 36336208, 39296152)
- Cadmium Chloride results in increased expression of and results in increased secretion of PKM protein (PMID 24980261)
- Carbonyl Cyanide m-Chlorophenyl Hydrazone inhibits the reaction [[Cadmium Chloride results in increased abundance of Cadmium] which results in increased expression of PKM protein] (PMID 34481905)
- Glycine promotes the reaction [[Cadmium Chloride results in increased abundance of Cadmium] which results in increased expression of PKM protein] (PMID 39427783)
- Lactic Acid promotes the reaction [[Cadmium Chloride results in increased abundance of Cadmium] which results in increased expression of PKM protein] (PMID 36336208)
- Sirolimus inhibits the reaction [[Cadmium Chloride results in increased abundance of Cadmium] which results in increased expression of PKM protein] (PMID 36336208)
- [Cadmium Chloride results in increased abundance of Cadmium] which results in decreased expression of PKP4 mRNA (PMID 35301059)
- [Cadmium Chloride results in increased abundance of Cadmium] which results in decreased expression of PLA2G2D mRNA (PMID 35301059)
- [Cadmium Chloride results in increased abundance of Cadmium] which results in increased expression of PLAAT3 mRNA (PMID 31738976)
- [sodium arsenite co-treated with Cadmium Chloride co-treated with chromic oxide co-treated with chromous chloride co-treated with lead acetate] results in decreased expression of PLAAT4 mRNA (PMID 12634122)
- [Cadmium Chloride results in increased abundance of Cadmium] which results in increased expression of PLAC1 mRNA (PMID 31738976)
- [Cadmium Chloride results in increased abundance of Cadmium] which results in decreased expression of PLAGL1 mRNA (PMID 35301059)
- [Cadmium Chloride results in increased abundance of Cadmium] which results in decreased expression of PLAGL2 mRNA (PMID 35301059)
- 2-bromopalmitate inhibits the reaction [[Cadmium Chloride results in increased abundance of Cadmium] which results in increased palmitoylation of PLBD2 protein] (PMID 38195004)
- [Cadmium Chloride results in increased abundance of Cadmium] which results in increased palmitoylation of PLBD2 protein (PMID 38195004)
- [Cadmium Chloride results in increased abundance of Cadmium] which results in increased expression of PLCD4 mRNA (PMID 35301059)
- [Cadmium Chloride results in increased abundance of Cadmium] which results in increased expression of PLCG2 mRNA (PMID 35301059)
- [Cadmium Chloride results in increased abundance of Cadmium] which results in increased expression of PLCXD1 mRNA (PMID 35301059)
- 2-bromopalmitate inhibits the reaction [[Cadmium Chloride results in increased abundance of Cadmium] which results in increased palmitoylation of PLD3 protein] (PMID 38195004)
- [Cadmium Chloride results in increased abundance of Cadmium] which results in increased palmitoylation of PLD3 protein (PMID 38195004)
- [Cadmium Chloride results in increased abundance of Cadmium] which results in increased expression of PLEC mRNA (PMID 35301059)
- [Cadmium Chloride results in increased abundance of Cadmium] which results in increased expression of PLEKHA2 mRNA (PMID 35301059)
- [Cadmium Chloride results in increased abundance of Cadmium] which results in decreased expression of PLEKHA4 mRNA (PMID 35301059)
- [Cadmium Chloride results in increased abundance of Cadmium] which results in increased expression of PLEKHA8P1 mRNA (PMID 35301059)
- [Cadmium Chloride results in increased abundance of Cadmium] which results in increased expression of PLEKHF1 mRNA (PMID 35301059)
- [Cadmium Chloride results in increased abundance of Cadmium] which results in decreased expression of PLEKHG2 mRNA (PMID 35301059)
- [Cadmium Chloride results in increased abundance of Cadmium] which results in decreased expression of PLEKHG4B mRNA (PMID 35301059)
- [Cadmium Chloride results in increased abundance of Cadmium] which results in increased expression of PLEKHJ1 mRNA (PMID 35301059)
- [Cadmium Chloride results in increased abundance of Cadmium] which results in increased expression of PLEKHO2 mRNA (PMID 35301059)
- [Cadmium Chloride results in increased abundance of Cadmium] which results in decreased expression of PLET1 mRNA (PMID 35301059)
- [Cadmium Chloride results in increased abundance of Cadmium] which results in increased expression of PLGLB1 mRNA (PMID 35301059)
- 2-bromopalmitate inhibits the reaction [[Cadmium Chloride results in increased abundance of Cadmium] which results in increased palmitoylation of PLIN3 protein] (PMID 38195004)
- [Cadmium Chloride results in increased abundance of Cadmium] which results in increased expression of PLIN3 mRNA (PMID 35301059)
- [Cadmium Chloride results in increased abundance of Cadmium] which results in increased palmitoylation of PLIN3 protein (PMID 38195004)
- [Cadmium Chloride results in increased abundance of Cadmium] which results in increased expression of PLIN4 mRNA (PMID 35301059)
- [Cadmium Chloride results in increased abundance of Cadmium] which results in decreased expression of PLK1 mRNA (PMID 35301059)
- Cadmium Chloride results in increased expression of and results in increased localization of PLK4 protein (PMID 38185225)
- PLK4 protein promotes the reaction [Cadmium Chloride results in increased localization of PLK4 protein] (PMID 38185225)
- [Cadmium Chloride results in increased abundance of Cadmium] which results in increased expression of PLLP mRNA (PMID 35301059)
- 2-bromopalmitate inhibits the reaction [[Cadmium Chloride results in increased abundance of Cadmium] which results in increased palmitoylation of PLOD2 protein] (PMID 38195004)
- [Cadmium Chloride results in increased abundance of Cadmium] which results in increased palmitoylation of PLOD2 protein (PMID 38195004)
- [Cadmium Chloride results in increased abundance of Cadmium] which results in decreased expression of PLP1 mRNA (PMID 35301059)
- 2-bromopalmitate inhibits the reaction [[Cadmium Chloride results in increased abundance of Cadmium] which results in increased palmitoylation of PLP2 protein] (PMID 38195004)
- [Cadmium Chloride results in increased abundance of Cadmium] which results in decreased expression of PLP2 mRNA (PMID 35301059)
- [Cadmium Chloride results in increased abundance of Cadmium] which results in increased palmitoylation of PLP2 protein (PMID 38195004)
- [Cadmium Chloride results in increased abundance of Cadmium] which results in decreased expression of PLPP3 mRNA (PMID 35301059)
- 2-bromopalmitate inhibits the reaction [[Cadmium Chloride results in increased abundance of Cadmium] which results in increased palmitoylation of PLPP7 protein] (PMID 38195004)
- [Cadmium Chloride results in increased abundance of Cadmium] which results in increased palmitoylation of PLPP7 protein (PMID 38195004)
- [Cadmium Chloride results in increased abundance of Cadmium] which results in decreased expression of PLPPR4 mRNA (PMID 35301059)
- 2-bromopalmitate inhibits the reaction [[Cadmium Chloride results in increased abundance of Cadmium] which results in increased palmitoylation of PLRG1 protein] (PMID 38195004)
- [Cadmium Chloride results in increased abundance of Cadmium] which results in increased palmitoylation of PLRG1 protein (PMID 38195004)
